Compound: Hopane-29-acetate
KEGG compound C08627

Properties:
* Formula: C32H54O2
* Exact mass: 470.4124
* Mol weight: 470.77

Reactions:
* Squalene <=> Hopane-29-acetate (R08535)

Pathways:
* Biosynthesis of various alkaloids (map00996)
* Biosynthesis of terpenoids and steroids (map01062)
* Biosynthesis of secondary metabolites (map01110)

Classification:
* Lipids > PR  Prenol lipids > PR04 Hopanoids
* Phytochemical compounds > Terpenoids > Triterpenoids (C30) > Hopanes

Cross-references:
* CAS: 58193-25-2
* PubChem: 10820
* LIPIDMAPS: LMPR04000003
* KNApSAcK: C00003748
* NIKKAJI: J294.466I
